ADNP: innate immunity interactions
Curated in InnateDB. Organism: Homo sapiens.

- EEB physically associates with ADNP (physical association). anti bait coimmunoprecipitation, epithelial cell, prostate gland, PMID 24457600
- RNF2 (RING1B) physically associates with ADNP (physical association). anti bait coimmunoprecipitation, epithelial cell, prostate gland, PMID 24457600